an all-trans-polyprenyl diphosphate (cpd43500) in ModelSEED biochemistry

Consumed in:
- H+ + 1-4-Dihydroxy-2-naphthoate + an all-trans-polyprenyl diphosphate <=> CO2 + PPi + a 2-demethylmenaquinol (rxn49776)
- 4-Hydroxybenzoate + an all-trans-polyprenyl diphosphate <=> PPi + a 4-hydroxy-3-all-trans-polyprenylbenzoate (rxn51929)